dolichyl-diphosphooligosaccharide---protein glycosyltransferase subunit 5
KEGG ortholog K12691
Symbol: OST5

Reactions catalysed
Protein asparagine + G00008 <=> Dolichyl diphosphate + G00009 (R05976)

Pathways
N-Glycan biosynthesis (map00510)
Various types of N-glycan biosynthesis (map00513)
Metabolic pathways (map01100)
Protein processing in endoplasmic reticulum (map04141)

Modules
N-glycosylation by oligosaccharyltransferase (M00072)

Functional classification
Glycosyltransferase reactions [br08203.html] > N-Acetylglucosaminyltransferase reactions

Genes in model organisms
Saccharomyces cerevisiae (budding yeast): OST5

Cross-references
GO: 0008250
TC: 9.B.142.3

References
Reiss G et al. A specific screen for oligosaccharyltransferase mutations identifies the 9 kDa OST5 protein required for optimal activity in vivo and in vitro. EMBO J 16:1164-72 (1997) PMID:9135133
